Caption: FSH suppresses mitophagy to prevent follicular atresia. FSH prevents follicular atresia by deploying a dual strategy in granulosa cells. Activation of the PI3K-AKT-mTOR pathway suppresses autophagic activity, while inhibition of the PINK1-Parkin pathway dampens mitophagy, thereby alleviating oxidative damage and preventing excessive mitochondrial loss. This coordinated regulation thus enhances granulosa cell vitality and forestalls the onset of atresia
Paper: The role of mitophagy in female reproductive system diseases: from molecular mechanisms to therapeutic strategies. Huiyi Zhao, et al. Front Endocrinol (Lausanne). 2025 Nov 18;16(NA). PMC12668967, F2
Pathway figure: FSH suppresses mitophagy to prevent follicular atresia
